MNXR173573: N-Acetyl-9-O-acetylneuraminate 9-O-acetylhydrolase

Reaction: N-acetyl-alpha-neuraminate (MNXM1106048) + H(+) (MNXM1) + acetate (MNXM26) = N-acetyl-9-O-acetylneuraminate (MNXM1364460) + H2O (WATER)
Mass and charge balanced.
EC numbers: 3.1.1.53 (sialate O-acetylesterase)

The same reaction in each source database:
- ModelSEED rxn15761 (N-Acetyl-9-O-acetylneuraminate 9-O-acetylhydrolase; R08601): H2O + N-Acetyl-9-O-acetylneuraminate = Acetate + H+ + N-Acetyl-alpha-neuraminate
